Organism: Thioalkalivibrio sulfidiphilus (strain HL-EbGR7)

Sub-pathway: succinate from succinyl-CoA (ligase route)
Step 1 of 1: Succinate--CoA ligase [ADP-forming] subunit beta, gene sucC (Tgr7_0808), UniProt B8GN38, EC 6.2.1.5
  succinyl-CoA + ADP + phosphate => succinate + ATP + CoA [RHEA:17661]
  succinyl-CoA + GDP + phosphate => GTP + succinate + CoA [RHEA:22120]
  Cofactors: Mg(2+)
  Function: Succinyl-CoA synthetase functions in the citric acid cycle (TCA), coupling the hydrolysis of succinyl-CoA to the synthesis of either ATP or GTP and thus represents the only step of substrate-level phosphorylation in the TCA. The beta subunit provides nucleotide specificity of the enzyme and binds the substrate succinate, while the binding sites for coenzyme A and phosphate are found in the alpha subunit.
  Evidence for the pathway: by sequence model

Pathway: tricarboxylic acid cycle (carbohydrate metabolism) in Thioalkalivibrio sulfidiphilus (strain HL-EbGR7).
